Pathway: 7-cyano-7-deazaguanine biosynthesis
Organism: Shigella flexneri

Class: Purine metabolism

Member: 7-cyano-7-deazaguanine synthase, gene queC (SF0389), UniProt Q83M51, EC 6.3.4.20
  7-carboxy-7-carbaguanine + NH4(+) + 2 ATP => 7-cyano-7-carbaguanine + 2 AMP + 2 diphosphate + 2 H(+) [RHEA:27982]
  7-carboxy-7-carbaguanine + ATP + H(+) => 7-carboxyadenylyl-7-carbaguanine + diphosphate [RHEA:85175]
  7-carboxyadenylyl-7-carbaguanine + NH4(+) => 7-amido-7-carbaguanine + AMP + 2 H(+) [RHEA:85179]
  7-amido-7-carbaguanine + ATP => 7-iminomethyladenylyl-7-carbaguanine + diphosphate [RHEA:85183]
  7-iminomethyladenylyl-7-carbaguanine => 7-cyano-7-carbaguanine + AMP + H(+) [RHEA:85187]
  Cofactors: Zn(2+)
  Evidence for the pathway: by sequence model
Member: 6-carboxy-5,6,7,8-tetrahydropterin synthase, gene queD (SF2781), UniProt P65872, EC 4.1.2.50
  7,8-dihydroneopterin 3'-triphosphate + H2O => 6-carboxy-5,6,7,8-tetrahydropterin + triphosphate + acetaldehyde + 2 H(+) [RHEA:27966]
  Cofactors: Zn(2+)
  Evidence for the pathway: by similarity
Member: 7-carboxy-7-deazaguanine synthase, gene queE (SF2790), UniProt P64556, EC 4.3.99.3
  6-carboxy-5,6,7,8-tetrahydropterin + H(+) = 7-carboxy-7-carbaguanine + NH4(+) [RHEA:27974]
  Cofactors: [4Fe-4S] cluster, S-adenosyl-L-methionine, Mg(2+)
  Evidence for the pathway: by sequence model
